MNXR121033: amidase

Reaction: 2-hydroxyisobutyramide + H2O = 2-hydroxy-2-methylpropanoate + NH4(+)
Mass and charge balanced.
Compounds:
- 2-hydroxyisobutyramide (MNXM164141; metacycM:CPD-19042), C4H9NO2, charge 0, SMILES CC(C)(O)C(N)=O
- H2O (WATER; mnx:WATER), H2O, charge 0, SMILES [H]O[H]
- 2-hydroxy-2-methylpropanoate (MNXM35170; chebi:19641), C4H7O3, charge -1, SMILES CC(C)(O)C(=O)[O-]
- NH4(+) (MNXM729302; chebi:28938), H4N, charge 1, SMILES [H][N+]([H])([H])[H]
EC numbers: 3.5.1.4 (amidase)

The same reaction in each source database:
- MetaCyc RXN-17608: 2-hydroxyisobutyramide + H2O => 2-hydroxy-2-methylpropanoate + ammonium
- ModelSEED rxn48481: H2O + 2-hydroxyisobutyramide = NH3 + 2-hydroxy-2-methylpropanoate
